Organism: Homo sapiens
Source: HGNC, mainclass

Members (5):
CHRM1, CHRM2, CHRM3, CHRM4, CHRM5

Category: Cholinergic receptors muscarinic